Reaction: geranyl-diphosphate diphosphate-lyase [(3S)-linalool-forming]
KEGG reaction R07631

## Equation
Geranyl diphosphate + H2O <=> (+)-Linalool + Diphosphate

## Compounds
* H2O (C00001, H2O)
* Diphosphate (C00013, H4P2O7)
* Geranyl diphosphate (C00341, C10H20O7P2)
* (+)-Linalool (C11389, C10H18O)

## Substrate-product pairs
* Geranyl diphosphate / (+)-Linalool (RC01821)

## Pathways
* Monoterpenoid biosynthesis (map00902)
* Biosynthesis of secondary metabolites (map01110)

## Enzymes
* S-linalool synthase (EC 4.2.3.25)

## Orthologs
* (3S)-linalool synthase (TPS14, K15086): Arabidopsis TPS14
* S-linalool synthase (LIS, K22049)

## Cross-references
* RHEA: 24119
